Curated chemical-gene interactions, Comparative Toxicogenomics Database
Organism: Mus musculus

Effects on cell and tissue processes:
- the compound inhibits the reaction [Vitamin A results in increased positive regulation of retinoic acid receptor signaling pathway], in Embryo, Mammalian, Fibroblasts, Cell Line (PMID 26820057)

Compound: PD 166285 (MeSH C109647)
